fatostatin
Tachysurus fulvidraco, Comparative Toxicogenomics Database, MeSH C545733

Fatostatin results in decreased expression of mRNA:
- SREBF1 (PMID 30100477)

Interactions in context:
- fatostatin promotes the reaction [[Copper Sulfate results in increased abundance of Copper] which results in decreased expression of ACACA mRNA] (PMID 30100477)
- [[Copper Sulfate results in increased abundance of Copper] which co-treated with fatostatin] results in increased expression of APOAI mRNA (PMID 30100477)
- [[Copper Sulfate results in increased abundance of Copper] which co-treated with fatostatin] results in increased expression of APOBA mRNA (PMID 30100477)
- [[Copper Sulfate results in increased abundance of Copper] which co-treated with fatostatin] results in decreased expression of CD36 mRNA (PMID 30100477)
- fatostatin promotes the reaction [[Copper Sulfate results in increased abundance of Copper] which results in decreased expression of FABP2 mRNA] (PMID 30100477)
- fatostatin promotes the reaction [[Copper Sulfate results in increased abundance of Copper] which results in decreased activity of FASN protein] (PMID 30100477)
- fatostatin promotes the reaction [[Copper Sulfate results in increased abundance of Copper] which results in decreased expression of FASN mRNA] (PMID 30100477)
- [[Copper Sulfate results in increased abundance of Copper] which co-treated with fatostatin] results in decreased expression of G6PD mRNA (PMID 30100477)
- fatostatin promotes the reaction [[Copper Sulfate results in increased abundance of Copper] which results in decreased activity of G6PD protein] (PMID 30100477)
- fatostatin promotes the reaction [[Copper Sulfate results in increased abundance of Copper] which results in increased expression of LPL mRNA] (PMID 30100477)
- fatostatin promotes the reaction [[Copper Sulfate results in increased abundance of Copper] which results in increased expression of MTTP mRNA] (PMID 30100477)
- [[Copper Sulfate results in increased abundance of Copper] which co-treated with fatostatin] results in decreased expression of PGD mRNA (PMID 30100477)
- [[Copper Sulfate results in increased abundance of Copper] which co-treated with fatostatin] results in decreased expression of SLC27A4 mRNA (PMID 30100477)
- fatostatin promotes the reaction [[Copper Sulfate results in increased abundance of Copper] which results in decreased expression of SREBF1 mRNA] (PMID 30100477)

Effects on cell and tissue processes:
- fatostatin promotes the reaction [[Copper Sulfate results in increased abundance of Copper] which results in decreased isocitrate dehydrogenase [NAD(P)+] activity], in Enterocytes, Cells, Cultured (PMID 30100477)
- fatostatin promotes the reaction [[Copper Sulfate results in increased abundance of Copper] which results in decreased malic enzyme activity], in Enterocytes, Cells, Cultured (PMID 30100477)
- fatostatin promotes the reaction [[Copper Sulfate results in increased abundance of Copper] which results in decreased triglyceride biosynthetic process], in Enterocytes, Cells, Cultured (PMID 30100477)
